Pathway figure: Progress of Crude Oil Gasification Technology Assisted by Microorganisms in Reservoirs
Paper: Progress of Crude Oil Gasification Technology Assisted by Microorganisms in Reservoirs. Shumin Ni, et al. Microorganisms. 2024 Apr;12(4). PMC11051786, F9

Caption: Methylotrophic methanogenesis pathway
